TRIM3 (Homo sapiens): relations recorded in Comparative Toxicogenomics Database
This database curates links between chemicals and genes. Its gene-to-gene pairs are inferred by rule, often only because both genes are linked to the same chemical, so the cited papers may not show a direct effect.

TRIM3 is affected by 17beta-estradiol [PMID 22574217]; 2,3,7,8-tetrachlorodibenzodioxine [PMID 29704546]; CGP 52608 [PMID 28238834]; CH-223191 [PMID 29704546]; FR900359 [PMID 37730182]; aristolochic acid A [PMID 33212167]; atrazine [PMID 22378314]; cisplatin [PMID 27392435]; diazinon [PMID 22964155]; gold molecular entity [PMID 34973136]; hydrogen peroxide [PMID 18951874]; ivermectin [PMID 32959892]; leflunomide [PMID 28988120]; pentanal [PMID 26079696]; sodium arsenite [PMID 30528433]; sunitinib [PMID 31533062]; urethane [PMID 28818685].
TRIM3 is in a complex with RORA.